# 7,4'-Dihydroxyflavone + 2 NADPH + 2 H+ + Oxygen <=> 2,7,4'-Trihydroxyisoflavanone + 2 NADP+ + H2O
KEGG reaction R07714

[Equation]
7,4'-Dihydroxyflavone + 2 NADPH + 2 H+ + Oxygen <=> 2,7,4'-Trihydroxyisoflavanone + 2 NADP+ + H2O

[Compounds]
H2O (C00001, H2O)
NADPH (C00005, C21H30N7O17P3)
NADP+ (C00006, C21H29N7O17P3)
Oxygen (C00007, O2)
H+ (C00080, H)
7,4'-Dihydroxyflavone (C12123, C15H10O4)
2,7,4'-Trihydroxyisoflavanone (C15567, C15H12O5)

[Substrate-product pairs]
NADPH / NADP+ (RC00001)
7,4'-Dihydroxyflavone / 2,7,4'-Trihydroxyisoflavanone (RC02061)
